9 reactions in ModelSEED biochemistry, ordered through shared intermediates.

1. (1S,2R)-1-C-(indol-3-yl)glycerol 3-phosphate D-glyceraldehyde-3-phosphate-lyase (rxn01682): Indoleglycerol phosphate <=> Glyceraldehyde3-phosphate + indol. EC 4.1.2.8, 4.2.1.20; dG'0 4.6 +/- 0.0 kcal/mol (openTECR)
2. indole,NADPH:oxygen oxidoreductase (2-hydroxylating) (rxn05113): NADPH + O2 + H+ + indol => H2O + NADP + Indolin-2-one. EC 1.14.13.137
3. indolin-2-one,NADPH:oxygen oxidoreductase (3-hydroxylating) (rxn05130): NADPH + O2 + H+ + Indolin-2-one => H2O + NADP + Dioxindole. EC 1.14.13.138
4. 3-hydroxyindolin-2-one,NADPH:oxygen oxidoreductase (2-hydroxy-2H-1,4-benzoxazin-3(4H)-one-forming) (rxn05131): NADPH + O2 + H+ + Dioxindole => H2O + NADP + HBOA. EC 1.14.13.139
5. 2-hydroxy-2H-1,4-benzoxazin-3(4H)-one,NADPH:oxygen oxidoreductase (N-hydroxylating) (rxn05132): NADPH + O2 + H+ + HBOA => H2O + NADP + DIBOA. EC 1.14.13.140
6. UDP-glucose:DIBOA 2-D-glucosyltransferase (rxn05135): UDP-glucose + DIBOA <=> UDP + H+ + DIBOA-glucoside. EC 2.4.1.202; dG'0 -1.4 +/- 0.6 kcal/mol (eQuilibrator)
7. (2R)-4-hydroxy-3-oxo-3,4-dihydro-2H-1,4-benzoxazin-2-yl beta-D-glucopyranoside:oxygen oxidoreductase (7-hydroxylating) (rxn14081): O2 + 2-Oxoglutarate + DIBOA-glucoside => CO2 + Succinate + TRIBOA-glucoside. EC 1.14.20.2
8. S-adenosyl-L-methionine:TRIBOA-glucoside 7-O-methyltransferase (rxn14217): S-Adenosyl-L-methionine + TRIBOA-glucoside <=> S-Adenosyl-homocysteine + H+ + DIMBOA glucoside. EC 2.1.1.241
9. S-adenosyl-L-methionine:TRIBOA-glucoside 7-O-methyltransferase (rxn15883): S-Adenosyl-L-methionine + TRIBOA-glucoside <=> S-Adenosyl-homocysteine + H+ + (2R)-2-beta-D-Glucopyranosyloxy-4-hydroxy-7-methoxy-(2H)-1,4-benzoxazin-3(4H)-one. EC 2.1.1.241

The KEGG pathway above is Benzoxazinoid biosynthesis.